Transport  Outer Membrane Porin in Escherichia coli (part 1 of 2)
Subsystem of Feist2007_EcMetabol_flux1 (BioModels MODEL3023609334), a genome-scale metabolic model of Escherichia coli. It holds 247 reactions and 4 genes.

1. R Propane 1 2 diol transport via diffusion extracellular to periplasm
   R Propane 1 2 diol [extra_organism] <=> R Propane 1 2 diol [periplasm]
   Genes: phoE [b0241] or ompF [b0929] or ompN [b1377] or ompC [b2215]

2. S Propane 1 2 diol transport via diffusion extracellular to periplasm
   S Propane 1 2 diol [extra_organism] <=> S Propane 1 2 diol [periplasm]
   Genes: phoE [b0241] or ompF [b0929] or ompN [b1377] or ompC [b2215]

3. 23cAMP transport via diffusion extracellular to periplasm
   2 3 Cyclic AMP [extra_organism] <=> 2 3 Cyclic AMP [periplasm]
   Genes: phoE [b0241] or ompF [b0929] or ompN [b1377] or ompC [b2215]

4. 23cCMP transport via diffusion extracellular to periplasm
   2 3 Cyclic CMP [extra_organism] <=> 2 3 Cyclic CMP [periplasm]
   Genes: phoE [b0241] or ompF [b0929] or ompN [b1377] or ompC [b2215]

5. 23cGMP transport via diffusion extracellular to periplasm
   2 3 Cyclic GMP [extra_organism] <=> 2 3 Cyclic GMP [periplasm]
   Genes: phoE [b0241] or ompF [b0929] or ompN [b1377] or ompC [b2215]

6. 23cUMP transport via diffusion extracellular to periplasm
   2 3 Cyclic UMP [extra_organism] <=> 2 3 Cyclic UMP [periplasm]
   Genes: phoE [b0241] or ompF [b0929] or ompN [b1377] or ompC [b2215]

7. 2 3 diaminopropionate transport via diffusion
   2 3 diaminopropionate [extra_organism] <=> 2 3 diaminopropionate [periplasm]
   Genes: phoE [b0241] or ompF [b0929] or ompN [b1377] or ompC [b2215]

8. meso 2 6 Diaminoheptanedioate transport via diffusion extracellular to periplasm
   meso 2 6 Diaminoheptanedioate [extra_organism] <=> meso 2 6 Diaminoheptanedioate [periplasm]
   Genes: phoE [b0241] or ompF [b0929] or ompN [b1377] or ompC [b2215]

9. dihydroxyphenylacetaldehyde transport via diffusion extracellular to periplasm
   3 4 Dihydroxyphenylacetaldehyde [extra_organism] <=> 3 4 Dihydroxyphenylacetaldehyde [periplasm]
   Genes: phoE [b0241] or ompF [b0929] or ompN [b1377] or ompC [b2215]

10. 3AMP transport via diffusion extracellular to periplasm
   3 AMP [extra_organism] <=> 3 AMP [periplasm]
   Genes: phoE [b0241] or ompF [b0929] or ompN [b1377] or ompC [b2215]

11. 3CMP transport via diffusion extracellular to periplasm
   3 cmp [extra_organism] <=> 3 cmp [periplasm]
   Genes: phoE [b0241] or ompF [b0929] or ompN [b1377] or ompC [b2215]

12. 3GMP transport via diffusion extracellular to periplasm
   3 GMP [extra_organism] <=> 3 GMP [periplasm]
   Genes: phoE [b0241] or ompN [b1377] or ompC [b2215] or ompF [b0929]

13. LalaDgluMdap tripeptide transport via diffusion extracellular to periplasm
   L alanine D glutamate meso 2 6 diaminoheptanedioate [extra_organism] <=> L alanine D glutamate meso 2 6 diaminoheptanedioate [periplasm]
   Genes: phoE [b0241] or ompF [b0929] or ompN [b1377] or ompC [b2215]

14. 3UMP transport via diffusion extracellular to periplasm
   3 UMP [extra_organism] <=> 3 UMP [periplasm]
   Genes: phoE [b0241] or ompF [b0929] or ompN [b1377] or ompC [b2215]

15. 4 hydroxyphenylacetaldehyde transport via diffusion extracellular to periplasm
   4 Hydroxyphenylacetaldehyde [extra_organism] <=> 4 Hydroxyphenylacetaldehyde [periplasm]
   Genes: phoE [b0241] or ompF [b0929] or ompN [b1377] or ompC [b2215]

16. LalaDgluMdapDala pentapeptide transport via diffusion extracellular to periplasm
   L alanine D glutamate meso 2 6 diaminoheptanedioate D alanine [extra_organism] <=> L alanine D glutamate meso 2 6 diaminoheptanedioate D alanine [periplasm]
   Genes: phoE [b0241] or ompF [b0929] or ompN [b1377] or ompC [b2215]

17. 5 Dehydro D gluconate transport via diffusion extracellular to periplasm
   5 Dehydro D gluconate [extra_organism] <=> 5 Dehydro D gluconate [periplasm]
   Genes: phoE [b0241] or ompN [b1377] or ompF [b0929] or ompC [b2215]

18. 4 aminobutyrate transport via diffusion extracellular to periplasm
   4 Aminobutanoate [extra_organism] <=> 4 Aminobutanoate [periplasm]
   Genes: phoE [b0241] or ompF [b0929] or ompN [b1377] or ompC [b2215]

19. acetoacetate transport via diffusion extracellular to periplasm
   Acetoacetate [extra_organism] <=> Acetoacetate [periplasm]
   Genes: phoE [b0241] or ompF [b0929] or ompN [b1377] or ompC [b2215]

20. acetaldehyde transport via diffusion extracellular to periplasm
   Acetaldehyde [extra_organism] <=> Acetaldehyde [periplasm]
   Genes: phoE [b0241] or ompF [b0929] or ompN [b1377] or ompC [b2215]

21. N acetyl D galactosamine 1 phosphate transport via diffusion extracellular to periplasm
   N Acetyl D galactosamine 1 phosphate [extra_organism] <=> N Acetyl D galactosamine 1 phosphate [periplasm]
   Genes: phoE [b0241] or ompF [b0929] or ompN [b1377] or ompC [b2215]

22. N acetyl D galactosamine transport via diffusion extracellular to periplasm
   N Acetyl D galactosamine [extra_organism] <=> N Acetyl D galactosamine [periplasm]
   Genes: phoE [b0241] or ompF [b0929] or ompN [b1377] or ompC [b2215]

23. N acetyl D glucosamine 1 phosphate transport via diffusion extracellular to periplasm
   N Acetyl D glucosamine 1 phosphate [extra_organism] <=> N Acetyl D glucosamine 1 phosphate [periplasm]
   Genes: phoE [b0241] or ompF [b0929] or ompN [b1377] or ompC [b2215]

24. N Acetyl D glucosamine transport via diffusion extracellular to periplasm
   N Acetyl D glucosamine [extra_organism] <=> N Acetyl D glucosamine [periplasm]
   Genes: phoE [b0241] or ompF [b0929] or ompN [b1377] or ompC [b2215]

25. N acetyl D mannosamine transport via diffusion extracellular to periplasm
   N Acetyl D mannosamine [extra_organism] <=> N Acetyl D mannosamine [periplasm]
   Genes: ompC [b2215] or phoE [b0241] or ompF [b0929] or ompN [b1377]

26. N acetylmuramate transport via diffusion extracellular to periplasm
   N Acetylmuramate [extra_organism] => N Acetylmuramate [periplasm]
   Genes: phoE [b0241] or ompF [b0929] or ompN [b1377] or ompC [b2215]

27. O Acetyl L serine transport via diffusion extracellular to periplasm
   O Acetyl L serine [extra_organism] <=> O Acetyl L serine [periplasm]
   Genes: phoE [b0241] or ompF [b0929] or ompN [b1377] or ompC [b2215]

28. Acetate transport via diffusion extracellular to periplasm
   Acetate [extra_organism] <=> Acetate [periplasm]
   Genes: phoE [b0241] or ompF [b0929] or ompN [b1377] or ompC [b2215]

29. adenine transport via diffusion extracellular to periplasm
   Adenine [extra_organism] <=> Adenine [periplasm]
   Genes: phoE [b0241] or ompF [b0929] or ompN [b1377] or ompC [b2215]

30. agmatine transport via diffusion extracellular to periplasm
   Agmatine [extra_organism] <=> Agmatine [periplasm]
   Genes: phoE [b0241] or ompF [b0929] or ompN [b1377] or ompC [b2215]

31. alpha ketoglutarate transport via diffusion extracellular to periplasm
   2 Oxoglutarate [extra_organism] <=> 2 Oxoglutarate [periplasm]
   Genes: phoE [b0241] or ompF [b0929] or ompN [b1377] or ompC [b2215]

32. D alanyl D alanine DalaDala transport via diffusion extracellular to periplasm
   D Alanyl D alanine [extra_organism] <=> D Alanyl D alanine [periplasm]
   Genes: phoE [b0241] or ompF [b0929] or ompN [b1377] or ompC [b2215]

33. L alanine transport via diffusion extracellular to periplasm
   L Alanine [extra_organism] <=> L Alanine [periplasm]
   Genes: phoE [b0241] or ompF [b0929] or ompN [b1377] or ompC [b2215]

34. allantoin transport via diffusion extracellular to periplasm
   Allantoin [extra_organism] <=> Allantoin [periplasm]
   Genes: phoE [b0241] or ompF [b0929] or ompN [b1377] or ompC [b2215]

35. Allose transport via diffusion extracellular to periplasm
   D Allose [extra_organism] <=> D Allose [periplasm]
   Genes: phoE [b0241] or ompF [b0929] or ompN [b1377] or ompC [b2215]

36. AMP transport via diffusion extracellular to periplasm
   AMP [extra_organism] <=> AMP [periplasm]
   Genes: ompF [b0929] or ompN [b1377] or ompC [b2215] or phoE [b0241]

37. GlcNAc anhMurNAc transport via diffusion extracellular to periplasm
   N Acetyl D glucosamine anhydrous N Acetylmuramic acid [extra_organism] <=> N Acetyl D glucosamine anhydrous N Acetylmuramic acid [periplasm]
   Genes: phoE [b0241] or ompF [b0929] or ompN [b1377] or ompC [b2215]

38. L arabinose transport via diffusion extracellular to periplasm
   L Arabinose [extra_organism] <=> L Arabinose [periplasm]
   Genes: phoE [b0241] or ompF [b0929] or ompN [b1377] or ompC [b2215]

39. L arginine transport via diffusion extracellular to periplasm
   L Arginine [extra_organism] <=> L Arginine [periplasm]
   Genes: phoE [b0241] or ompF [b0929] or ompN [b1377] or ompC [b2215]

40. L ascorbate transport via diffusion extracellular to periplasm
   L Ascorbate [extra_organism] <=> L Ascorbate [periplasm]
   Genes: phoE [b0241] or ompF [b0929] or ompN [b1377] or ompC [b2215]

41. L asparagine transport via diffusion extracellular to periplasm
   L Asparagine [extra_organism] <=> L Asparagine [periplasm]
   Genes: phoE [b0241] or ompF [b0929] or ompN [b1377] or ompC [b2215]

42. arsenite transport via diffusion extracellular to periplasm
   arsenite [extra_organism] <=> arsenite [periplasm]
   Genes: phoE [b0241] or ompF [b0929] or ompN [b1377] or ompC [b2215]

43. L aspartate transport via diffusion extracellular to periplasm
   L Aspartate [extra_organism] <=> L Aspartate [periplasm]
   Genes: phoE [b0241] or ompF [b0929] or ompN [b1377] or ompC [b2215]

44. beta alanine transport via diffusion extracellular to periplasm
   beta Alanine [extra_organism] <=> beta Alanine [periplasm]
   Genes: phoE [b0241] or ompF [b0929] or ompN [b1377] or ompC [b2215]

45. butanesulfonate transport via diffusion extracellular to periplasm
   butanesulfonate [extra_organism] <=> butanesulfonate [periplasm]
   Genes: phoE [b0241] or ompF [b0929] or ompN [b1377] or ompC [b2215]

46. Butyrate transport via diffusion extracellular to periplasm
   Butyrate n C40 [extra_organism] <=> Butyrate n C40 [periplasm]
   Genes: phoE [b0241] or ompF [b0929] or ompN [b1377] or ompC [b2215]

47. calcium Ca2 transport via diffusion extracellular to periplasm, EC 3.6.3.8
   Calcium [extra_organism] <=> Calcium [periplasm]
   Genes: phoE [b0241] or ompF [b0929] or ompN [b1377] or ompC [b2215]

48. cadmium Cd2 transport via diffusion extracellular to periplasm
   Cadmium [extra_organism] <=> Cadmium [periplasm]
   Genes: phoE [b0241] or ompF [b0929] or ompN [b1377] or ompC [b2215]

49. L Cysteinylglycine transport via diffusion extracellular to periplasm
   Cys Gly [extra_organism] <=> Cys Gly [periplasm]
   Genes: phoE [b0241] or ompF [b0929] or ompN [b1377] or ompC [b2215]

50. choline transport via diffusion extracellular to periplasm
   Choline [extra_organism] <=> Choline [periplasm]
   Genes: phoE [b0241] or ompF [b0929] or ompN [b1377] or ompC [b2215]

51. citrate transport via diffusion extracellular to periplasm
   Citrate [extra_organism] <=> Citrate [periplasm]
   Genes: phoE [b0241] or ompF [b0929] or ompN [b1377] or ompC [b2215]

52. chloride Cl 1 transport via diffusion extracellular to periplasm
   Chloride [extra_organism] <=> Chloride [periplasm]
   Genes: phoE [b0241] or ompF [b0929] or ompN [b1377] or ompC [b2215]

53. CMP transport via diffusion extracellular to periplasm
   CMP [extra_organism] <=> CMP [periplasm]
   Genes: phoE [b0241] or ompF [b0929] or ompN [b1377] or ompC [b2215]

54. CO2 transport via diffusion extracellular to periplasm
   CO2 [extra_organism] <=> CO2 [periplasm]
   Genes: phoE [b0241] or ompF [b0929] or ompN [b1377] or ompC [b2215]

55. cobalt Co2 transport via diffusion extracellular to periplasm
   Co2 [extra_organism] <=> Co2 [periplasm]
   Genes: phoE [b0241] or ompF [b0929] or ompN [b1377] or ompC [b2215]

56. L carnitine transport via diffusion extracellular to periplasm
   L Carnitine [extra_organism] <=> L Carnitine [periplasm]
   Genes: phoE [b0241] or ompF [b0929] or ompN [b1377] or ompC [b2215]

57. cytosine transport via diffusion extracellular to periplasm
   Cytosine [extra_organism] <=> Cytosine [periplasm]
   Genes: phoE [b0241] or ompF [b0929] or ompN [b1377] or ompC [b2215]

58. copper Cu2 transport via diffusion extracellular to periplasm
   Cu2 [extra_organism] <=> Cu2 [periplasm]
   Genes: ompC [b2215] or phoE [b0241] or ompF [b0929] or ompN [b1377]

59. copper Cu1 transport via diffusion extracellular to periplasm
   Cu [extra_organism] <=> Cu [periplasm]
   Genes: phoE [b0241] or ompF [b0929] or ompN [b1377] or ompC [b2215]

60. Cyanide transport via diffusion extracellular to periplasm
   Hydrogen cyanide CHN [extra_organism] <=> Hydrogen cyanide CHN [periplasm]
   Genes: phoE [b0241] or ompF [b0929] or ompN [b1377] or ompC [b2215]

61. Cyanate transport via diffusion extracellular to periplasm
   Cyanate CNO [extra_organism] <=> Cyanate CNO [periplasm]
   Genes: phoE [b0241] or ompF [b0929] or ompN [b1377] or ompC [b2215]

62. D cysteine transport via diffusion extracellular to periplasm
   D Cysteine [extra_organism] <=> D Cysteine [periplasm]
   Genes: phoE [b0241] or ompF [b0929] or ompN [b1377] or ompC [b2215]

63. L cysteine transport via diffusion extracellular to periplasm
   L Cysteine [extra_organism] <=> L Cysteine [periplasm]
   Genes: phoE [b0241] or ompF [b0929] or ompN [b1377] or ompC [b2215]

64. cytidine transport via diffusion extracellular to periplasm
   Cytidine [extra_organism] <=> Cytidine [periplasm]
   Genes: phoE [b0241] or ompF [b0929] or ompN [b1377] or ompC [b2215]

65. D Alanine transport via diffusion extracellular to periplasm
   D Alanine [extra_organism] <=> D Alanine [periplasm]
   Genes: phoE [b0241] or ompF [b0929] or ompN [b1377] or ompC [b2215]

66. dAMP transport via diffusion extracellular to periplasm
   dAMP [extra_organism] <=> dAMP [periplasm]
   Genes: phoE [b0241] or ompF [b0929] or ompN [b1377] or ompC [b2215]

67. 1 5 Diaminopentane transport via diffusion extracellular to periplasm
   1 5 Diaminopentane [extra_organism] <=> 1 5 Diaminopentane [periplasm]
   Genes: phoE [b0241] or ompF [b0929] or ompN [b1377] or ompC [b2215]

68. Decanoate transport via diffusion extracellular to periplasm
   Decanoate n C100 [extra_organism] <=> Decanoate n C100 [periplasm]
   Genes: phoE [b0241] or ompF [b0929] or ompN [b1377] or ompC [b2215]

69. dCMP transport via diffusion extracellular to periplasm
   dCMP [extra_organism] <=> dCMP [periplasm]
   Genes: phoE [b0241] or ompF [b0929] or ompN [b1377] or ompC [b2215]

70. 2 dehydro 3 deoxy D gluconate transport via diffusion extracellular to periplasm
   2 Dehydro 3 deoxy D gluconate [extra_organism] <=> 2 Dehydro 3 deoxy D gluconate [periplasm]
   Genes: phoE [b0241] or ompF [b0929] or ompN [b1377] or ompC [b2215]

71. dGMP transport via diffusion extracellular to periplasm
   dGMP [extra_organism] <=> dGMP [periplasm]
   Genes: phoE [b0241] or ompF [b0929] or ompN [b1377] or ompC [b2215]

72. deoxyguanosine transport via diffusion extracellular to periplasm
   Deoxyguanosine [extra_organism] <=> Deoxyguanosine [periplasm]
   Genes: phoE [b0241] or ompF [b0929] or ompN [b1377] or ompC [b2215]

73. Dihydroxyacetone transport via diffusion extracellular to periplasm
   Dihydroxyacetone [extra_organism] <=> Dihydroxyacetone [periplasm]
   Genes: phoE [b0241] or ompF [b0929] or ompN [b1377] or ompC [b2215]

74. dIMP transport via diffusion extracellular to periplasm
   dIMP [extra_organism] <=> dIMP [periplasm]
   Genes: phoE [b0241] or ompF [b0929] or ompN [b1377] or ompC [b2215]

75. deoxyinosine transport via diffusion extracellular to periplasm
   Deoxyinosine [extra_organism] <=> Deoxyinosine [periplasm]
   Genes: phoE [b0241] or ompF [b0929] or ompN [b1377] or ompC [b2215]

76. Dimethyl sulfoxide transport via diffusion extracellular to periplasm
   Dimethyl sulfoxide [extra_organism] <=> Dimethyl sulfoxide [periplasm]
   Genes: phoE [b0241] or ompF [b0929] or ompN [b1377] or ompC [b2215]

77. Dimethyl sulfide transport via diffusion extracellular to periplasm
   Dimethyl sulfide [extra_organism] <=> Dimethyl sulfide [periplasm]
   Genes: phoE [b0241] or ompF [b0929] or ompN [b1377] or ompC [b2215]

78. dopamine transport via diffusion extracellular to periplasm
   Dopamine [extra_organism] <=> Dopamine [periplasm]
   Genes: phoE [b0241] or ompF [b0929] or ompN [b1377] or ompC [b2215]

79. D serine transport via diffusion extracellular to periplasm
   D Serine [extra_organism] <=> D Serine [periplasm]
   Genes: phoE [b0241] or ompF [b0929] or ompN [b1377] or ompC [b2215]

80. dTMP transport via diffusion extracellular to periplasm
   dTMP [extra_organism] <=> dTMP [periplasm]
   Genes: phoE [b0241] or ompF [b0929] or ompN [b1377] or ompC [b2215]

81. dUMP transport via diffusion extracellular to periplasm
   dUMP [extra_organism] <=> dUMP [periplasm]
   Genes: phoE [b0241] or ompF [b0929] or ompN [b1377] or ompC [b2215]

82. D lactate transport via diffusion extracellular to periplasm
   D Lactate [extra_organism] <=> D Lactate [periplasm]
   Genes: phoE [b0241] or ompF [b0929] or ompN [b1377] or ompC [b2215]

83. ethanolamine transport via diffusion extracellular
   Ethanolamine [extra_organism] <=> Ethanolamine [periplasm]
   Genes: phoE [b0241] or ompF [b0929] or ompN [b1377] or ompC [b2215]

84. ethanesulfonate transport via diffusion extracellular to periplasm
   ethanesulfonate [extra_organism] <=> ethanesulfonate [periplasm]
   Genes: phoE [b0241] or ompF [b0929] or ompN [b1377] or ompC [b2215]

85. ethanol transport via diffusion extracellular to periplasm
   Ethanol [extra_organism] <=> Ethanol [periplasm]
   Genes: phoE [b0241] or ompF [b0929] or ompN [b1377] or ompC [b2215]

86. fructose 6 phosphate transport via diffusion extracellular to periplasm
   D Fructose 6 phosphate [extra_organism] <=> D Fructose 6 phosphate [periplasm]
   Genes: phoE [b0241] or ompF [b0929] or ompN [b1377] or ompC [b2215]

87. formaldehyde transport via diffusion extracellular to periplasm
   Formaldehyde [extra_organism] <=> Formaldehyde [periplasm]
   Genes: phoE [b0241] or ompF [b0929] or ompN [b1377] or ompC [b2215]

88. iron II transport via diffusion extracellular to periplasm
   Fe2 [extra_organism] <=> Fe2 [periplasm]
   Genes: phoE [b0241] or ompF [b0929] or ompN [b1377] or ompC [b2215]

89. iron III transport via diffusion extracellular to periplasm
   Fe3 [extra_organism] <=> Fe3 [periplasm]
   Genes: phoE [b0241] or ompF [b0929] or ompN [b1377] or ompC [b2215]

90. formate transport via diffusion extracellular to periplasm
   Formate [extra_organism] <=> Formate [periplasm]
   Genes: phoE [b0241] or ompF [b0929] or ompN [b1377] or ompC [b2215]

91. fructoselysine transporter via diffusion extracellular
   fructoselysine [extra_organism] <=> fructoselysine [periplasm]
   Genes: phoE [b0241] or ompF [b0929] or ompN [b1377] or ompC [b2215]

92. D fructuronate transport via diffusion extracellular
   D Fructuronate [extra_organism] <=> D Fructuronate [periplasm]
   Genes: phoE [b0241] or ompF [b0929] or ompN [b1377] or ompC [b2215]

93. D fructose transport via diffusion extracellular to periplasm
   D Fructose [extra_organism] <=> D Fructose [periplasm]
   Genes: phoE [b0241] or ompF [b0929] or ompN [b1377] or ompC [b2215]

94. L fucose transport via diffusion extracellular to periplasm
   L Fucose [extra_organism] <=> L Fucose [periplasm]
   Genes: phoE [b0241] or ompF [b0929] or ompN [b1377] or ompC [b2215]

95. Fumarate transport via diffusion extracellular to periplasm
   Fumarate [extra_organism] <=> Fumarate [periplasm]
   Genes: phoE [b0241] or ompF [b0929] or ompN [b1377] or ompC [b2215]

96. D glucose 1 phosphate transport via diffusion
   D Glucose 1 phosphate [extra_organism] <=> D Glucose 1 phosphate [periplasm]
   Genes: phoE [b0241] or ompF [b0929] or ompN [b1377] or ompC [b2215]

97. glycero 3 phosphocholine transport via diffusion extracellular to periplasm
   sn Glycero 3 phosphocholine [extra_organism] <=> sn Glycero 3 phosphocholine [periplasm]
   Genes: phoE [b0241] or ompF [b0929] or ompN [b1377] or ompC [b2215]

98. glycero 3 phosphoethanolamine transport via diffusion extracellular to periplasm
   sn Glycero 3 phosphoethanolamine [extra_organism] <=> sn Glycero 3 phosphoethanolamine [periplasm]
   Genes: phoE [b0241] or ompF [b0929] or ompN [b1377] or ompC [b2215]

99. glycerophoglycerol transport via diffusion extracellular to periplasm
   Glycerophosphoglycerol [extra_organism] <=> Glycerophosphoglycerol [periplasm]
   Genes: phoE [b0241] or ompF [b0929] or ompN [b1377] or ompC [b2215]

100. glycero 3 phospho 1 inositol transport via diffusion extracellular to periplasm
   sn Glycero 3 phospho 1 inositol [extra_organism] <=> sn Glycero 3 phospho 1 inositol [periplasm]
   Genes: phoE [b0241] or ompF [b0929] or ompN [b1377] or ompC [b2215]

101. glycerophosphserine transport via diffusion extracellular to periplasm
   Glycerophosphoserine [extra_organism] <=> Glycerophosphoserine [periplasm]
   Genes: phoE [b0241] or ompF [b0929] or ompN [b1377] or ompC [b2215]

102. glucose 6 phosphate transport via diffusion extracellular to periplasm
   D Glucose 6 phosphate [extra_organism] <=> D Glucose 6 phosphate [periplasm]
   Genes: phoE [b0241] or ompF [b0929] or ompN [b1377] or ompC [b2215]

103. D galactose 1 phosphate transport via diffusion extracellular to periplasm
   alpha D Galactose 1 phosphate [extra_organism] <=> alpha D Galactose 1 phosphate [periplasm]
   Genes: phoE [b0241] or ompF [b0929] or ompN [b1377] or ompC [b2215]

104. beta D galactose transport via diffusion extracellular to periplasm
   beta D Galactose [extra_organism] <=> beta D Galactose [periplasm]
   Genes: phoE [b0241] or ompF [b0929] or ompN [b1377] or ompC [b2215]

105. L galactonate transport via diffusion extracellular to periplasm
   L Galactonate [extra_organism] <=> L Galactonate [periplasm]
   Genes: ompC [b2215] or ompN [b1377] or ompF [b0929] or phoE [b0241]

106. D galactonate transport via diffusion extracellular to periplasm
   D Galactonate [extra_organism] <=> D Galactonate [periplasm]
   Genes: phoE [b0241] or ompF [b0929] or ompN [b1377] or ompC [b2215]

107. D galactarte transport via diffusion extracellular to periplasm
   D Galactarate [extra_organism] <=> D Galactarate [periplasm]
   Genes: phoE [b0241] or ompF [b0929] or ompN [b1377] or ompC [b2215]

108. Galactitol transport via diffusion extracellular to periplasm
   Galactitol [extra_organism] <=> Galactitol [periplasm]
   Genes: phoE [b0241] or ompF [b0929] or ompN [b1377] or ompC [b2215]

109. D galacturonate transport via diffusion extracellular to periplasm
   D Galacturonate [extra_organism] <=> D Galacturonate [periplasm]
   Genes: phoE [b0241] or ompF [b0929] or ompN [b1377] or ompC [b2215]

110. D galactose transport via diffusion extracellular to periplasm
   D Galactose [extra_organism] <=> D Galactose [periplasm]
   Genes: phoE [b0241] or ompF [b0929] or ompN [b1377] or ompC [b2215]

111. D glucosamine 6 phosphate transport via diffusion extracellular to periplasm
   D Glucosamine 6 phosphate [extra_organism] <=> D Glucosamine 6 phosphate [periplasm]
   Genes: phoE [b0241] or ompF [b0929] or ompN [b1377] or ompC [b2215]

112. D glucosamine transport via diffusion extracellular to periplasm
   D Glucosamine [extra_organism] <=> D Glucosamine [periplasm]
   Genes: phoE [b0241] or ompF [b0929] or ompN [b1377] or ompC [b2215]

113. gamma butyrobetaine transport via diffusion extracellular to periplasm
   gamma butyrobetaine [extra_organism] <=> gamma butyrobetaine [periplasm]
   Genes: phoE [b0241] or ompF [b0929] or ompN [b1377] or ompC [b2215]

114. GDP transport via diffusion extracellular to periplasm
   GDP [extra_organism] <=> GDP [periplasm]
   Genes: phoE [b0241] or ompN [b1377] or ompC [b2215] or ompF [b0929]

115. D gluconate transport via diffusion extracellular to periplasm
   D Gluconate [extra_organism] <=> D Gluconate [periplasm]
   Genes: phoE [b0241] or ompF [b0929] or ompN [b1377] or ompC [b2215]

116. D glucarate transport via diffusion extracellular to periplasm
   D Glucarate [extra_organism] <=> D Glucarate [periplasm]
   Genes: phoE [b0241] or ompF [b0929] or ompN [b1377] or ompC [b2215]

117. D glucuronate 1 phosphate transport via diffusion extracellular to periplasm
   D Glucuronate 1 phosphate [extra_organism] <=> D Glucuronate 1 phosphate [periplasm]
   Genes: phoE [b0241] or ompF [b0929] or ompN [b1377] or ompC [b2215]

118. D glucuronat transport via diffusion extracellular to periplasm
   D Glucuronate [extra_organism] <=> D Glucuronate [periplasm]
   Genes: phoE [b0241] or ompF [b0929] or ompN [b1377] or ompC [b2215]

119. glucose transport via diffusion extracellular to periplasm
   D Glucose [extra_organism] <=> D Glucose [periplasm]
   Genes: phoE [b0241] or ompF [b0929] or ompN [b1377] or ompC [b2215]

120. L glutamine transport via diffusion extracellular to periplasm
   L Glutamine [extra_organism] <=> L Glutamine [periplasm]
   Genes: ompF [b0929] or ompN [b1377] or ompC [b2215] or phoE [b0241]

121. L glutamate transport via diffusion extracellular to periplasm
   L Glutamate [extra_organism] <=> L Glutamate [periplasm]
   Genes: phoE [b0241] or ompF [b0929] or ompN [b1377] or ompC [b2215]

122. Glyceraldehyde transport via diffusion extracellular to periplasm
   D Glyceraldehyde [extra_organism] <=> D Glyceraldehyde [periplasm]
   Genes: phoE [b0241] or ompF [b0929] or ompN [b1377] or ompC [b2215]